Adenosylcobalamin biosynthesis in Vibrio vulnificus (strain YJ016)

Class: Cofactor biosynthesis

Member: Cobyric acid synthase, gene cobQ (VVA0824), UniProt Q7ME60
  Function: Catalyzes amidations at positions B, D, E, and G on adenosylcobyrinic A,C-diamide. NH(2) groups are provided by glutamine, and one molecule of ATP is hydrogenolyzed for each amidation.
  Evidence for the pathway: by sequence model

Sub-pathway: adenosylcobalamin from cob(II)yrinate a,c-diamide
Step 7 of 7: Adenosylcobinamide-GDP ribazoletransferase, gene cobS (VV1475), UniProt Q7MLF2, EC 2.7.8.26
  alpha-ribazole + adenosylcob(III)inamide-GDP = adenosylcob(III)alamin + GMP + H(+) [RHEA:16049]
  alpha-ribazole 5'-phosphate + adenosylcob(III)inamide-GDP = adenosylcob(III)alamin 5'-phosphate + GMP + H(+) [RHEA:23560]
  Cofactors: Mg(2+)
  Location: Cell inner membrane; Multi-pass membrane protein
  Function: Joins adenosylcobinamide-GDP and alpha-ribazole to generate adenosylcobalamin (Ado-cobalamin). Also synthesizes adenosylcobalamin 5'-phosphate from adenosylcobinamide-GDP and alpha-ribazole 5'-phosphate.
  Evidence for the pathway: by sequence model
